Curated lipid reactions of one Homo sapiens enzyme (SwissLipids):

- H2O + succinyl-CoA => CoA + succinate + H+ [RHEA:11517]
- glutaryl-CoA + H2O => CoA + H+ + glutarate [RHEA:40576]
- (9Z)-octadecenoyl-CoA + H2O => H+ + (9Z)-octadecenoate + CoA [RHEA:40140]
- (9Z,12Z)-octadecadienoyl-CoA + H2O => CoA + H+ + (9Z,12Z)-octadecadienoate [RHEA:40144]
- (5Z,8Z,11Z,14Z)-eicosatetraenoyl-CoA + H2O => CoA + (5Z,8Z,11Z,14Z)-eicosatetraenoate + H+ [RHEA:40152]
- H2O + decanoyl-CoA => decanoate + H+ + CoA [RHEA:40060]
- H2O + dodecanoyl-CoA => CoA + H+ + dodecanoate [RHEA:30136]
- tetradecanoyl-CoA + H2O => CoA + H+ + tetradecanoate [RHEA:40120]
- hexadecanoyl-CoA + H2O => CoA + hexadecanoate + H+ [RHEA:16646]
- H2O + octadecanoyl-CoA => CoA + octadecanoate + H+ [RHEA:30140]
- eicosanoyl-CoA + H2O => CoA + H+ + eicosanoate [RHEA:40148]

Together, these records describe ACOT4 (Peroxisomal succinyl-coenzyme A thioesterase, Q8N9L9), Homo sapiens.